C1z-C1z:O1a+*-*+O2x:C1b+C1y+O2x-C1x+C1y+O2x; O1a-O2x:*-C1z:C1b-C1x
KEGG reaction class RC00974 (atom-type changes at the reaction centre, the different atoms and the matched atoms)

Substrate-product pairs:
- Inulobiose / Bis-D-fructose 2',1:2,1'-dianhydride

Reactions:
- Bis-D-fructose 2',1:2,1'-dianhydride + H2O <=> Inulobiose (R03685)
